Regulon: MurR regulon
Species: Staphylococcus aureus subsp. aureus N315
Database: RegPrecise 3
Biological process: N-acetylmuramate utilization
Effector: N-acetylmuramate-6-phosphate
Regulator family: RpiR
Regulator locus tag: SA0187
Regulog: MurR - Staphylococcaceae
Regulator type: Transcription factor
Regulation mode: repressor
Size: 4 genes in 1 operons
Method: comparative genomics reconstruction; positions are relative to the first gene's start codon

Regulated operons:
- SA0184-murQ-murT-murR. Site: ATATGTAAGATTATTACAATG at -133 (score 5.4). Genes: SA0184: Outer surface protein of unknown function, N-acetylmuramate-related; murQ (SA0185): N-acetylmuramic acid 6-phosphate etherase (EC 4.2.-.-); murT (SA0186): predicted N-acetylmuramate PTS system, IIBC components; murR (SA0187): predicted N-acetylmuramate-6-phosphate-responsive transcriptional regulator, RpiR family.
